Organism: Mus musculus
Source: miRTarBase
Content: experimentally tested microRNA to target interactions; genes are those of the organism named

Weak evidence from HITS-CLIP聽, PMID 24038734 (1):
- Kcnb1 (potassium voltage gated channel, Shab-related subfamily, member 1)

microRNA: hsa-miR-3145-5p
